Organism: Mycolicibacterium paratuberculosis (strain ATCC BAA-968 / K-10) (Mycobacterium paratuberculosis)

Member: Cobyric acid synthase, gene cobQ (MAP_2933c), UniProt Q73VS8
  Function: Catalyzes amidations at positions B, D, E, and G on adenosylcobyrinic A,C-diamide. NH(2) groups are provided by glutamine, and one molecule of ATP is hydrogenolyzed for each amidation.
  Evidence for the pathway: by sequence model

Sub-pathway: adenosylcobalamin from cob(II)yrinate a,c-diamide
Step 7 of 7: Adenosylcobinamide-GDP ribazoletransferase, gene cobS (MAP_1949), UniProt Q73YK6, EC 2.7.8.26
  alpha-ribazole + adenosylcob(III)inamide-GDP = adenosylcob(III)alamin + GMP + H(+) [RHEA:16049]
  alpha-ribazole 5'-phosphate + adenosylcob(III)inamide-GDP = adenosylcob(III)alamin 5'-phosphate + GMP + H(+) [RHEA:23560]
  Cofactors: Mg(2+)
  Location: Cell membrane; Multi-pass membrane protein
  Evidence for the pathway: by sequence model

Pathway: adenosylcobalamin biosynthesis (cofactor biosynthesis) in Mycolicibacterium paratuberculosis (strain ATCC BAA-968 / K-10) (Mycobacterium paratuberculosis).
